Reaction: Mg-13(1)-oxoprotoporphyrin 13-monomethyl ester (MNXM1352) + H(+) (MNXM1) + NADPH (MNXM738702) = NADP(+) (MNXM5) + Mg-13(1)-hydroxyprotoporphyrin 13-monomethyl ester (MNXM60922)
Mass and charge balanced.
Compounds:
- Mg-13(1)-oxoprotoporphyrin 13-monomethyl ester (MNXM1352; chebi:60490), C35H31MgN4O5, charge -1, SMILES C=CC1=C(C)C2=CC3=[N+]4C(=CC5=C(C(=O)CC(=O)OC)C(C)=C6C=C7C(C=C)=C(C)C8=[N+]7[Mg-2]4(N2C1=C8)N65)C(CCC(=O)[O-])=C3C
- H(+) (MNXM1; mnx:PROTON), H, charge 1, SMILES [H+]
- NADPH (MNXM738702; chebi:57783), C21H26N7O17P3, charge -4, SMILES NC(=O)C1=CN([C@@H]2O[C@H](COP(=O)([O-])OP(=O)([O-])OC[C@H]3O[C@@H](N4C=NC5=C4N=CN=C5N)[C@H](OP(=O)([O-])[O-])[C@@H]3O)[C@@H](O)[C@H]2O)C=CC1
- NADP(+) (MNXM5; chebi:58349), C21H25N7O17P3, charge -3, SMILES NC(=O)C1=CC=C[N+]([C@@H]2O[C@H](COP(=O)([O-])OP(=O)([O-])OC[C@H]3O[C@@H](N4C=NC5=C4N=CN=C5N)[C@H](OP(=O)([O-])[O-])[C@@H]3O)[C@@H](O)[C@H]2O)=C1
- Mg-13(1)-hydroxyprotoporphyrin 13-monomethyl ester (MNXM60922; chebi:60489), C35H33MgN4O5, charge -1, SMILES C=CC1=C(C)C2=CC3=[N+]4C(=CC5=C(C(O)CC(=O)OC)C(C)=C6C=C7C(C=C)=C(C)C8=[N+]7[Mg-2]4(N2C1=C8)N65)C(CCC(=O)[O-])=C3C

The same reaction in each source database:
- BiGG: H+ + Nicotinamide adenine dinucleotide phosphate - reduced + 13(1)-Oxo-magnesium-protoporphyrin IX 13-monomethyl ester = Nicotinamide adenine dinucleotide phosphate + 13(1)-Hydroxy-magnesium-protoporphyrin IX 13-monomethyl ester

Names: Magnesium-protoporphyrin-IX 13-monomethyl ester,NADPH

Source identifiers: BiGG MPOMMM2
MetaNetX MNXR101725
